An enzyme

Reaction:
[protein]-Npi-phospho-L-histidine + N-acetyl-D-muramate[side 1] = [protein]-L-histidine + N-acetyl-D-muramate 6-phosphate[side 2]

Reactions in KEGG:
N-Acetylmuramate + Protein N(pi)-phospho-L-histidine <=> N-Acetylmuramic acid 6-phosphate + Protein histidine (R08559)

Substrates:
[protein]-Npi-phospho-L-histidine; N-acetyl-D_muramate[side 1]

Products:
[protein]-L-histidine; N-acetyl-D-muramate 6-phosphate[side 2]

Pathways:
Amino sugar and nucleotide sugar metabolism (map00520)

The enzyme described above: protein-Npi-phosphohistidine---N-acetylmuramate phosphotransferase
EC 2.7.1.192
Class: Transferases > Transferring phosphorus-containing groups > Phosphotransferases with an alcohol group as acceptor
Systematic name: protein-Npi-phospho-L-histidine:N-acetyl-D-muramate Npi-phosphotransferase
Also called: murP (gene name); N-acetylmuramic acid PTS permease; EIINAcMur; Enzyme IINAcMur

Comment:
This enzyme is a component (known as enzyme II) of a phosphoenolpyruvate (PEP)-dependent, sugar transporting phosphotransferase system (PTS). The system, which is found only in prokaryotes, simultaneously transports its substrate from the periplasm or extracellular space into the cytoplasm and phosphorylates it. The phosphate donor, which is shared among the different systems, is a phospho-carrier protein of low molecular mass that has been phosphorylated by EC 2.7.3.9 (phosphoenolpyruvate---protein phosphotransferase). Enzyme II, on the other hand, is specific for a particular substrate, although in some cases alternative substrates can be transported with lower efficiency. The reaction involves a successive transfer of the phosphate group to several amino acids within the enzyme before the final transfer to the substrate.

Orthologs:
N-acetylmuramic acid PTS system EIICB component (murP, K11192): E. coli murP

History:
EC 2.7.1.192 created 1972 as EC 2.7.1.69, part transferred 2016 to EC 2.7.1.192

References:
Dahl U et al. Identification of a phosphotransferase system of Escherichia coli required for growth on N-acetylmuramic acid. J Bacteriol 186:2385-92 (2004) PMID:15060041
